ARFIP2: innate immunity interactions
Curated in InnateDB. Organism: Homo sapiens.

APP interacts with ARFIP2 (physical association). protein array, PMID 21832049